Text mining of the figure suggests these Homo sapiens genes: IGF1, CAD, BAX, BAD, PDK1

Caption: Role of IGF-1 in preventing the apoptosis cascade through the PI3K/Akt pathway
Paper: Potential of growth factors and steroid hormones from cell cultures to improve in vitro fertilization in bovine. Sri Mulyati, et al. Open Vet J. 2025 Sep;15(9). PMC12587835, F6
Pathway figure: IGF-1 in preventing the apoptosis cascade through the PI3K/Akt pathway
